Pathway figure: The Rcs phosphorelay
Paper: The Rcs Phosphorelay Is a Cell Envelope Stress Response Activated by Peptidoglycan Stress and Contributes to Intrinsic Antibiotic Resistance  . Mary E. Laubacher, et al. J Bacteriol. 2008 Mar;190(6):2065-2074. PMC2258881, F5

Caption: The Rcs phosphorelay. Signals, indicated by lightening bolts, activate the pathway at RcsF or RcsC and initiate the phosphorelay. The direction of phosphate transfer from RcsC to RcsD to RcsB is shown. OM, outer membrane; IM inner membrane; Pgn, peptidoglycan.
